Organism: Homo sapiens

Receptors in cell-cell communication lists:
IL1RL2 (Interleukin-1 receptor-like 2): listed by CellTalkDB, ConnectomeDB2025, Guide to Pharmacology (via LIANA), LRdb, NicheNet v1, NicheNet v2, OmniPath ligrecextra; predicted; stimulation; PMID 21965679, 14734551
IL1RAP (Interleukin-1 receptor accessory protein): listed by ConnectomeDB2025, Guide to Pharmacology (via LIANA), NicheNet v1, NicheNet v2, OmniPath ligrecextra; predicted; stimulation; PMID 14734551
IL1RAP+IL1RL2: listed by CellChatDB (via LIANA), CellPhoneDB (via LIANA), ICELLNET (via LIANA), LIANA consensus, OmniPath ligrecextra; PMID 24332029, 25673295, 20959797
IL1RL2+IL1RAP: listed by CellChatDB v2, CellPhoneDB v5, ICELLNET v2; IL1 signalling; secreted signaling; KEGG: hsa04060; Signaling by Interleukin; ligand-receptor; Cytokine: IL1 family; PMID 20959797, 24332029, 25673295
IL36RN (Interleukin-36 receptor antagonist protein): listed by CellTalkDB, LRdb, OmniPath ligrecextra; PMID 25673295

Ligand: IL36B
Protein name: Interleukin-36 beta